Ifi44 (MGI:MGI:2443016)
Organism: Mus musculus
Type: Gene Ontology causal activity model

Annotated activities:
- Ifi44 acts causally upstream of or within response to bacterium [expression pattern: PMID 23012479]
- Ifi44 has no recorded molecular function [no data found: GO_REF:0000015]